Genes altered in the cholesterol biosynthesis pathway in starved and infected fish
Starvation alters the liver transcriptome of the innate immune response in Atlantic salmon (Salmo salar). Samuel AM Martin, et al. BMC Genomics. 2010;11:418-418. PMC2996946, F3

Genes altered in the cholesterol biosynthesis pathway in starved and infected fish. Diagram shows key pathway of cholesterol metabolism. Enzymes circled in blue were found to be differentially expressed during microarray analysis. Those proteins boxed in red are also found altered in expression. 1Cu indicate up regulated in PSL relative to PFL, 2ACu indicates up regulated in AFL and PSL relative to PFL and, 3Bd indicates down regulated in ASL group relative to AFL. Expression levels are shown in supplementary Table S1.
